RBP1 (retinol binding protein 1, cellular)
Signalling relations curated in SPIKE. Organism: Homo sapiens.

Member of: SIN3A complex (complex)
Upstream: RARA regulates (effect not stated) RBP1 by transcription regulation [Balmer 2005, PMID 16081280]
Interacts with: LRP2 (IP) [PMID 16713569]